EC 1.1.1.365: D-galacturonate reductase (BRENDA) (part 2 of 2)
Reaction: L-galactonate + NADP+ = D-galacturonate + NADPH + H+

Protein in Penicillium camemberti: studied in [Wagschal 2020]
Substrates and products in Penicillium camemberti: D-glucurono-3,6-lactone + NADPH + H+ <=> L-gulono-1,4-lactone [Wagschal 2020]; L-galactonate + NADP+ <=> D-galacturonate + NADPH + H+ [Wagschal 2020]; L-gluconate + NADP+ <=> D-glucuronate + NADPH + H+ [Wagschal 2020]; the enzyme catalyzes the reduction of the C-1 carbon of D-glucuronate and C-4 epimer D-galacturonate to their corresponding aldonic acids. It is active on both glucuronic acid and galacturonic acid, with similar substrate specificities using the preferred cosubstrate NADPH. Substrate acceptance extends to lactone congeners, and D-glucurono-3,6-lactone is converted to L-gulono-1,4-lactone [Wagschal 2020]
Cofactors in Penicillium camemberti: NADP+ [Wagschal 2020]; NADPH [Wagschal 2020]
Inhibitors (-) in Penicillium camemberti: C-4 epimer galacturonate (displays marked substrate inhibition) [Wagschal 2020]; glucuronate (weak substrate inhibition) [Wagschal 2020]; L-gulonate (competitive inhibitor, Ki in the low mM range) [Wagschal 2020]; L-gulono-1,4-lactone (competitive inhibitor, Ki in the low mM range) [Wagschal 2020]; substrate inhibition by aldonic acids. The products L-galactonate and L-galactono-1,4-lactone are observed to mitigate substrate inhibition by galacturonate, with the lactone having a greater effect than the acid [Wagschal 2020]
Function in Penicillium camemberti: physiological function (Penicillium camemberti reduces the C-1 carbon of D-glucuronate and C-4 epimer D-galacturonate to their corresponding aldonic acids, important reactions in both pectin catabolism and ascorbate biosynthesis. Enzyme PcGOR is active on both glucuronic acid and galacturonic acid, with similar substrate specificities (kcat/Km) using the preferred cosubstrate NADPH. Substrate acceptance extends to lactone congeners, and D-glucurono-3,6-lactone is converted to L-gulono-1,4-lactone, an immediate precursor of ascorbate) [Wagschal 2020]
Names used in Penicillium camemberti: galacturonate reductase [Wagschal 2020]; PcGOR [Wagschal 2020]

Protein in Naganishia diffluens: a D-galacturonic acid-utilizing, psychrophilic yeast strain [Matsubara 2016]
Natural substrates and products in Naganishia diffluens: D-galacturonate + NADPH + H+ <=> L-galactonate + NADP+ [Matsubara 2016]
Substrates and products in Naganishia diffluens: optimization of conversion of D-galacturonic acid to L-galactonic acid by recombinant enzyme in Saccharomyces cerevisiae, overview [Matsubara 2016]
Cofactors in Naganishia diffluens: NADP+ [Matsubara 2016]; NADPH [Matsubara 2016]
Function in Naganishia diffluens: evolution (the enzyme belongs to the NAD(P)+-binding Rossmann fold oxidoreductase family of proteins) [Matsubara 2016]
Variants in Naganishia diffluens: development of an ethanol fermentation system from D-galacturonic acid (or pectic waste) in enzyme lacking Saccharomyces cerevisiae, brewing yeast. Optimization of conversion of D-galacturonic acid to L-galactonic acid by recombinant enzyme in Saccharomyces cerevisiae, overview. High efficiency in the conversion of D-galacturonic acid to L-galactonic acid in large-scale cultures is achieved with 0.1% initial D-galacturonic acid concentration, pH 3.5, and glucose as additional sugar, aerobic condition is necessary. Subculture of this recombinant is not showing to decrease of the D-galacturonic acid conversion rate even though it is repeated in ten generations. Culturing in scale-up, the conversion rate of D-galacturonic acid to L-galactonic acid is increased. The recombinant strain, similar to its wild-type host strain IFO 10455, cannot grow in media containing D-galacturonic acid as the sole carbon source, but it can grow after the addition of Saccharomyces cerevisiae fermentative sugars like glucose and galactose [Matsubara 2016]
Subunits in Naganishia diffluens: x * 46450, sequence calculation, x * 45000, recombinant enzyme, SDS-PAGE [Matsubara 2016]
pH optimum in Naganishia diffluens: 3.5 (in vivo activity) [Matsubara 2016]
Cloning in Naganishia diffluens: gene GAR1, DNA and amino acid sequence determination and analysis, functional recombinant expression in Saccharomyces cerevisiae strain IFO 10455 from a genome integrated copy, integration of the pGK406GAR1 plasmid into the ura3 allele of the IFO 10455 genome, subcloning in Escherichia coli strain DH5alpha [Matsubara 2016]
Names used in Naganishia diffluens: Cd-GAR [Matsubara 2016]; galacturonate reductase [Matsubara 2016]; gar1 [Matsubara 2016]

Protein in Rosa roxburghii: E2G4I9 (cv. Guinong 5, a rose species with high ascorbic acid content) [Li 2017]
Natural substrates and products in Rosa roxburghii: D-galacturonate + NADPH + H+ <=> L-galactonate + NADP+ [Li 2017]
Cofactors in Rosa roxburghii: NADP+ [Li 2017]; NADPH [Li 2017]
Function in Rosa roxburghii: metabolism (enzyme D-galacturonic acid reductase, GalUR, is involved in the D-galacturonic acid pathway for ascorbic acid biosynthesis) [Li 2017]; physiological function (L-ascorbic acid and L-ascorbic acid pool size accumulation in the leaves of Rosa roxburghii are regulated by both biosynthesis and recycling, and enzyme D-galacturonic acid reductase, GalUR, in the D-galacturonic acid pathway and monodehydroascorbate reductase, MDHAR, in the recycling pathway play important roles in this process) [Li 2017]
Source tissue in Rosa roxburghii: fruit [Li 2017]; leaf (enzyme expression analysis and ascorbic acid levels at different developmental stages, overview. The levels both increase with leaf maturation up to day 55, and decrease with leaf aging) [Li 2017]
pH optimum in Rosa roxburghii: 5.5 (assay at) [Li 2017]
Temperature optimum in Rosa roxburghii: 25 °C (assay at) [Li 2017]
Cloning in Rosa roxburghii: gene GalUR, real-time quantitative PCR enzyme expression analysis [Li 2017]
Names used in Rosa roxburghii: GalUR [Li 2017]

Protein in Actinidia eriantha: cv. White, Actinidia fulvicoma var. lanata [Jiang 2018]
Function in Actinidia eriantha: metabolism (D-galacturonate reductase (GalUR) is a key enzyme involved in D-galacturonate pathway of AsA biosynthesis. L-Ascorbic acid (AsA) biosynthesis through the L-galactose pathway supplemented by D-galacturonic acid pathway and AsA recycling collectively contributes to accumulating and remaining higher AsA level in kiwifruit cv. White during postharvest. L-Galactose dehydrogenase (GalDH) activity and relative expressions of the genes encoding GDP-D-mannose diphosphorylase (GMP), L-galactose-1-P phosphatase (GPP), GDP-L-galactose phosphorylase (GGP), GalDH and GalUR are important for regulation of AsA biosynthesis. The activity and expression of dehydroascorbate reductase (DHAR) are primarily responsible for regulation of AsA recycling in kiwifruit cv. White during postharvest. Changes in activities of enzymes involved in AsA metabolism in the fruit during storage, quantitative real-time PCR expression analysis. A minor change is observed in GalUR activity. The relative expression of GalUR increases sharply to a peak at day 13, and then decreases gradually and continuously) [Jiang 2018]
Source tissue in Actinidia eriantha: fruit [Jiang 2018]
pH optimum in Actinidia eriantha: 7.2 (assay at) [Jiang 2018]
Temperature optimum in Actinidia eriantha: 25 °C (assay at) [Jiang 2018]
Cloning in Actinidia eriantha: quantitative real-time PCR enzyme expression analysis in Actinidia eriantha cv. White [Jiang 2018]
Names used in Actinidia eriantha: D-galacturonate reductase [Jiang 2018]; D-galacturonic acid reductase [Jiang 2018]; GalUR [Jiang 2018]

Protein in Aspergillus niger CBS 120.49: studied in [Martens-Uzunova 2008]; gaaA (A8DRH9) [Sloothaak 2014]
Natural substrates and products in Aspergillus niger CBS 120.49: D-galacturonate + NADPH + H+ -> L-galactonate + NADP+ [Martens-Uzunova 2008]; D-galacturonate + NADPH + H+ <=> L-galactonate + NADP+ [Sloothaak 2014]
Substrates and products in Aspergillus niger CBS 120.49: D-galacturonate + NADH + H+ <=> L-galactonate + NAD+ [Martens-Uzunova 2008]; D-galacturonate + NADPH + H+ <=> L-galactonate + NADP+ [Martens-Uzunova 2008]; D-glucuronate + NADH + H+ -> ? [Martens-Uzunova 2008]; D-glucuronate + NADPH + H+ -> ? [Martens-Uzunova 2008]

Protein in Trichoderma reesei RUT C-30: studied in [Kuorelahti 2005]
Substrates and products in Trichoderma reesei RUT C-30: D-galacturonate + NADPH + H+ <=> L-galactonate + NADP+ [Kuorelahti 2005]; D-glucuronic acid + NADPH + H+ -> ? [Kuorelahti 2005]; DL-glyceraldehyde + NADPH + H+ -> ? [Kuorelahti 2005]; L-galactonate + NADP+ <=> D-galacturonate + NADPH + H+ [Kuorelahti 2005]; no activity with NADH and D-glucose, D-fructose, D-xylose, D-galactose, L-arabinose, or D-mannose. No backward reaction with L-gulonic acid, glycerol, D-arabitol, L-arabitol, xylitol, galactitol, or ribitol [Kuorelahti 2005]

Protein in Euglena gracilis Z: studied in [Ishikawa 2006]
Natural substrates and products in Euglena gracilis Z: D-galacturonate + NADPH + H+ => L-galactonate + NADP+ [Ishikawa 2006]
Substrates and products in Euglena gracilis Z: D-galactose + NADPH + H+ => ? (14.9% activity compared to D-glucuronate) [Ishikawa 2006]; D-glucose + NADPH + H+ => ? (14.6% activity compared to D-glucuronate) [Ishikawa 2006]; D-glucuronate + NADPH + H+ -> ? (82.4% activity compared to D-glucuronate) [Ishikawa 2006]; the enzyme does not catalyze the reverse reaction with L-galactonate and NADP+ and does not utilize 4-nitrobenzaldehyde or menadione [Ishikawa 2006]

Protein in Botrytis cinerea B05.10: studied in [Zhang 2011]
Natural substrates and products in Botrytis cinerea B05.10: D-galacturonate + NADPH + H+ <=> L-galactonate + NADP+ [Zhang 2011]
Substrates and products in Botrytis cinerea B05.10: D-glucuronate + NADPH + H+ <=> ? [Zhang 2011]

Protein in Naganishia diffluens OPU-FC11: a D-galacturonic acid-utilizing, psychrophilic yeast strain [Matsubara 2016]
Natural substrates and products in Naganishia diffluens OPU-FC11: D-galacturonate + NADPH + H+ <=> L-galactonate + NADP+ [Matsubara 2016]
Substrates and products in Naganishia diffluens OPU-FC11: optimization of conversion of D-galacturonic acid to L-galactonic acid by recombinant enzyme in Saccharomyces cerevisiae, overview [Matsubara 2016]

Protein in Aspergillus niger ATCC 1015: studied in [Kuivanen 2012, Mojzita 2010]
Natural substrates and products in Aspergillus niger ATCC 1015: D-galacturonate + NADPH + H+ -> L-galactonate + NADP+ [Kuivanen 2012, Mojzita 2010]

Protein in Trichoderma reesei QM6a: anamorph Trichoderma reesei [Mojzita 2010]
Natural substrates and products in Trichoderma reesei QM6a: D-galacturonate + NADPH + H+ -> L-galactonate + NADP+ [Mojzita 2010]

Protein in Aspergillus niger CBS 513.88: An16g04770 (A2R7U3) [Harth 2020]
Natural substrates and products in Aspergillus niger CBS 513.88: D-galacturonate + NADPH + H+ -> L-galactonate + NADP+ [Harth 2020]

References:
[Zhang 2011] Zhang, L.; Thiewes, H.; van Kan, J.A. The D-galacturonic acid catabolic pathway in Botrytis cinerea (2011), Fungal Genet. Biol., 48, 990-997.
[Kuivanen 2012] Kuivanen, J.; Mojzita, D.; Wang, Y.; Hilditch, S.; Penttilä, M.; Richard, P.; Wiebe, M.G. Engineering filamentous fungi for conversion of D-galacturonic acid to L-galactonic acid (2012), Appl. Environ. Microbiol., 78, 8676-8683.
[Martens-Uzunova 2008] Martens-Uzunova, E.S.; Schaap, P.J. An evolutionary conserved D-galacturonic acid metabolic pathway operates across filamentous fungi capable of pectin degradation (2008), Fungal Genet. Biol., 45, 1449-1457.
[Mojzita 2010] Mojzita, D.; Wiebe, M.; Hilditch, S.; Boer, H.; Penttilae, M.; Richard, P. Metabolic engineering of fungal strains for conversion of D-galacturonate to meso-galactarate (2010), Appl. Environ. Microbiol., 76, 169-175.
[Kuorelahti 2005] Kuorelahti, S.; Kalkkinen, N.; Penttilä, M.; Londesborough, J.; Richard, P. Identification in the mold Hypocrea jecorina of the first fungal D-galacturonic acid reductase (2005), Biochemistry, 44, 11234-11240.
[Ishikawa 2006] Ishikawa, T.; Masumoto, I.; Iwasa, N.; Nishikawa, H.; Sawa, Y.; Shibata, H.; Nakamura, A.; Yabuta, Y.; Shigeoka, S. Functional characterization of D-galacturonic acid reductase, a key enzyme of the ascorbate biosynthesis pathway, from Euglena gracilis (2006), Biosci. Biotechnol. Biochem., 70, 2720-2726.
[Li 2017] Li, L.; Lu, M.; An, H. Expression profiles of the genes involved in L-ascorbic acid biosynthesis and recycling in Rosa roxburghii leaves of various ages (2017), Acta Physiol. Plant., 39, 44 .
[Sloothaak 2014] Sloothaak, J.; Schilders, M.; Schaap, P.J.; de Graaff, L.H. Overexpression of the Aspergillus niger GatA transporter leads to preferential use of D-galacturonic acid over D-xylose (2014), AMB Express, 4, 66 .
[Matsubara 2016] Matsubara, T.; Hamada, S.; Wakabayashi, A.; Kishida, M. Fermentative production of L-galactonate by using recombinant Saccharomyces cerevisiae containing the endogenous galacturonate reductase gene from Cryptococcus diffluens (2016), J. Biosci. Bioeng., 122, 639-644 .
[Wagschal 2020] Wagschal, K.; Jordan, D.B.; Hart-Cooper, W.M.; Chan, V.J. Penicillium camemberti galacturonate reductase C-1 oxidation/reduction of uronic acids and substrate inhibition mitigation by aldonic acids (2020), Int. J. Biol. Macromol., 153, 1090-1098 .
[Jiang 2018] Jiang, Z.Y.; Zhong, Y.; Zheng, J.; Ali, M.; Liu, G.D.; Zheng, X.L. L-ascorbic acid metabolism in an ascorbate-rich kiwifruit (Actinidia eriantha Benth.) cv. White during postharvest (2018), Plant Physiol. Biochem., 124, 20-28 .
[Harth 2020] Harth, S.; Wagner, J.; Sens, T.; Choe, J.Y.; Benz, J.P.; Weuster-Botz, D.; Oreb, M. Engineering cofactor supply and NADH-dependent D-galacturonic acid reductases for redox-balanced production of L-galactonate in Saccharomyces cerevisiae (2020), Sci. Rep., 10, 19021 .